Ortholog: E3 ubiquitin-protein ligase HECW1
KEGG ortholog K12167
Symbol: HECW1
EC: 2.3.2.26

Functional classification:
- KEGG Orthology (KO) > Brite Hierarchies > Protein families: genetic information processing > Ubiquitin system
- Enzymes > 2. Transferases > 2.3  Acyltransferases > 2.3.2  Aminoacyltransferases > 2.3.2.26  HECT-type E3 ubiquitin transferase
- Ubiquitin system > Ubiquitin ligases (E3) > HECT type E3

Genes in model organisms:
- Homo sapiens (human): HECW1
- Mus musculus (house mouse): Hecw1
- Rattus norvegicus (rat): Hecw1
- Danio rerio (zebrafish): hecw1a, hecw1b

References:
- Miyazaki K et al. NEDL1, a novel ubiquitin-protein isopeptide ligase for dishevelled-1, targets mutant superoxide dismutase-1. J Biol Chem 279:11327-35 (2004) doi:10.1074/jbc.M312389200
